Category: olfactory
Organism: Homo sapiens
Source: HGNC, functional category of intercellular communication
Parent category: receptor

Members (427):
OR10A2, OR10A3, OR10A4, OR10A5, OR10A6, OR10A7, OR10AC1, OR10AD1, OR10AG1, OR10C1, OR10D3, OR10D4P, OR10G2, OR10G3, OR10G4, OR10G6, OR10G7, OR10G8, OR10G9, OR10H1, OR10H2, OR10H3, OR10H4, OR10H5, OR10J1, OR10J3, OR10J4, OR10J5, OR10J6P, OR10K1, OR10K2, OR10P1, OR10Q1, OR10R2, OR10S1, OR10T2, OR10V1, OR10W1, OR10X1, OR10Z1, OR11A1, OR11G2, OR11H1, OR11H12, OR11H2, OR11H4, OR11H6, OR11H7, OR11L1, OR12D1
OR12D2, OR12D3, OR13A1, OR13C2, OR13C3, OR13C4, OR13C5, OR13C6P, OR13C7, OR13C8, OR13C9, OR13D1, OR13F1, OR13G1, OR13H1, OR13J1, OR14A16, OR14A2, OR14C36, OR14I1, OR14J1, OR14K1, OR14L1, OR1A1, OR1A2, OR1B1, OR1C1, OR1D2, OR1D4, OR1D5, OR1E1, OR1E2, OR1E3, OR1F1, OR1F12P, OR1F2P, OR1G1, OR1I1, OR1J1, OR1J2, OR1J4, OR1K1, OR1L1, OR1L3, OR1L4, OR1L6, OR1L8, OR1M1, OR1N1, OR1N2
OR1P1, OR1Q1, OR1S1, OR1S2, OR2A1, OR2A12, OR2A14, OR2A2, OR2A25, OR2A4, OR2A5, OR2A7, OR2AE1, OR2AG1, OR2AG2, OR2AJ1, OR2AK2, OR2AP1, OR2AT4, OR2B11, OR2B2, OR2B3, OR2B6, OR2B8, OR2C1, OR2C3, OR2D2, OR2D3, OR2F1, OR2F2, OR2G2, OR2G3, OR2G6, OR2H1, OR2H2, OR2I1, OR2J1, OR2J2, OR2J3, OR2K2, OR2L13, OR2L2, OR2L3, OR2L5, OR2L8, OR2M2, OR2M3, OR2M4, OR2M5, OR2M7
OR2S2, OR2T1, OR2T10, OR2T11, OR2T12, OR2T2, OR2T27, OR2T29, OR2T3, OR2T33, OR2T34, OR2T35, OR2T4, OR2T5, OR2T6, OR2T7, OR2T8, OR2V1, OR2V2, OR2W1, OR2W3, OR2W5P, OR2W6P, OR2Y1, OR2Z1, OR3A1, OR3A2, OR3A3, OR3A4P, OR4A15, OR4A16, OR4A47, OR4A4P, OR4A5, OR4A8, OR4B1, OR4C11, OR4C12, OR4C13, OR4C15, OR4C16, OR4C3, OR4C45, OR4C46, OR4C5, OR4C6, OR4D1, OR4D10, OR4D11, OR4D2
OR4D5, OR4D6, OR4D9, OR4E1, OR4E2, OR4F15, OR4F17, OR4F21, OR4F3, OR4F4, OR4F5, OR4F6, OR4K1, OR4K13, OR4K14, OR4K15, OR4K17, OR4K2, OR4K3, OR4K5, OR4L1, OR4M1, OR4M2, OR4M2B, OR4N2, OR4N4, OR4N4C, OR4N5, OR4P4, OR4Q2, OR4Q3, OR4S1, OR4S2, OR4X1, OR4X2, OR51A2, OR51A4, OR51A7, OR51B2, OR51B4, OR51B5, OR51B6, OR51D1, OR51E1, OR51E2, OR51F1, OR51F2, OR51G1, OR51G2, OR51H1
OR51I1, OR51I2, OR51J1, OR51L1, OR51M1, OR51Q1, OR51S1, OR51T1, OR51V1, OR52A1, OR52A4P, OR52A5, OR52B2, OR52B4, OR52B6, OR52D1, OR52E1, OR52E2, OR52E4, OR52E5, OR52E6, OR52E8, OR52H1, OR52I1, OR52I2, OR52J3, OR52K1, OR52K2, OR52L1, OR52L2P, OR52M1, OR52N1, OR52N2, OR52N4, OR52N5, OR52P1, OR52R1, OR52W1, OR52Z1P, OR56A1, OR56A3, OR56A4, OR56A5, OR56B1, OR56B2, OR56B4, OR5A1, OR5A2, OR5AC1, OR5AC2
OR5AK2, OR5AK3P, OR5AL1, OR5AN1, OR5AP2, OR5AR1, OR5AS1, OR5AU1, OR5B12, OR5B17, OR5B2, OR5B21, OR5B3, OR5C1, OR5D13, OR5D14, OR5D16, OR5D18, OR5F1, OR5G3, OR5H1, OR5H14, OR5H15, OR5H2, OR5H6, OR5H8, OR5I1, OR5J2, OR5K1, OR5K2, OR5K3, OR5K4, OR5L1, OR5L2, OR5M1, OR5M10, OR5M11, OR5M3, OR5M8, OR5M9, OR5P2, OR5P3, OR5T1, OR5T2, OR5T3, OR5V1, OR5W2, OR6A2, OR6B1, OR6B2
OR6B3, OR6C1, OR6C2, OR6C3, OR6C4, OR6C6, OR6C65, OR6C68, OR6C70, OR6C74, OR6C75, OR6C76, OR6F1, OR6J1, OR6K2, OR6K3, OR6K6, OR6M1, OR6N1, OR6N2, OR6P1, OR6Q1, OR6S1, OR6T1, OR6V1, OR6X1, OR6Y1, OR7A10, OR7A17, OR7A2P, OR7A5, OR7C1, OR7C2, OR7D2, OR7D4, OR7E24, OR7G1, OR7G2, OR7G3, OR8A1, OR8B12, OR8B2, OR8B3, OR8B4, OR8B8, OR8D1, OR8D2, OR8D4, OR8G1, OR8G2P
OR8G3, OR8G5, OR8H1, OR8H2, OR8H3, OR8I2, OR8J1, OR8J2, OR8J3, OR8K1, OR8K3, OR8K5, OR8S1, OR8U1, OR8U3, OR8U8, OR8U9, OR9A1P, OR9A2, OR9A4, OR9G1, OR9G4, OR9G9, OR9I1, OR9K2, OR9Q1, OR9Q2